Mechanisms underlying glucose, short-chain fatty acid (SCFA), bile acid, and amino acid sensing in EECs
Models and Tools for Studying Enteroendocrine Cells. Deborah A Goldspink, et al. Endocrinology. 2018 Dec;159(12):3874-3884. PMC6215081, Figure 4

Mechanisms underlying glucose, short-chain fatty acid (SCFA), bile acid, and amino acid sensing in EECs. (a) Glucose sensing in EECs, mediated by two pathways leading to cell depolarization and opening of voltage-gated calcium channels (VGCC), triggering Ca2+ influx and hormone secretion. Glucose cotransport with Na+ through apical sodium glucose-linked transporter 1 can trigger depolarization and secretion, whereas glucose influx via glucose transporter 2 (GLUT2) increases ATP levels and closes KATP channels, potentially modifying the effectiveness of other depolarizing stimuli. (b) SCFA sensing in EECs mediated by FFA2 Gαq signaling, thereby increasing Ca2+ and triggering hormone release. An unidentified pathway might also trigger EEC depolarization and opening of VGCC, as suggested by experiments on perfused intestine. (c) Bile acid sensing is mediated by basolateral G-protein–coupled bile acid receptor (GPBAR) 1 signaling through Gαs, increasing cAMP and triggering hormone secretion. GPBAR1 activation also promotes depolarization and opening of VGCCs. (d) Amino acid sensing in EECs is mediated by multiple pathways. Highlighted in the figure are calcium-sensing receptor Gαq signaling and electrogenic amino acid uptake, which trigger subsequent depolarization and opening of VGCCs.
